liver
Organism: Homo sapiens
Source: TFcensus, tissue

Members (19):
AR, ATF5, CUX2, HHEX, HNF4A, MAF, MAFB, MXD4, NR1H3, NR1I2, NR1I3, NR2F6, PRDM12, RORC, RXRA, XBP1, ZBED1, ZBTB48, ZNF593